12 reactions in ModelSEED biochemistry, ordered through shared intermediates.

1. limonene,NAD(P)H:oxygen oxidoreductase (rxn25549): O2 + H+ + (+)-Limonene + NADH-P-OR-NOP <=> H2O + 4R-Limonene-1-2-epoxides + NAD-P-OR-NOP. EC 1.14.13.107
2. (4R)-limonene-1,2-epoxide hydrolase (rxn18024): H2O + 4R-Limonene-1-2-epoxides <=> Limonene-1,2-diol. EC 3.3.2.8
3. (1S,2S,4R)-menth-8-ene-1,2-diol:NAD+ 2-oxidoreductase (rxn04265): Limonene-1,2-diol => 2 H+ + (1S,4R)-1-Hydroxy-2-oxolimonene. EC 1.1.1.297; dG'0 -11.3 +/- 0.6 kcal/mol (eQuilibrator)
4. RXN-9415.c (rxn25557): NADPH + O2 + H+ + (1S,4R)-1-Hydroxy-2-oxolimonene => H2O + NADP + (3R,6R)-3-isopropenyl-4-hydroxy-hexano-6-lactone. EC 1.14.13.105
5. RXN-9417.c (rxn25558): (3R,6R)-3-isopropenyl-4-hydroxy-hexano-6-lactone => H+ + (3R)-3-Isopropenyl-6-oxoheptanoate
6. (3R)-3-isopropenyl-6-oxoheptanoate:CoA ligase (ADP-forming) (rxn04262): ATP + CoA + (3R)-3-Isopropenyl-6-oxoheptanoate <=> ADP + Phosphate + (3R)-3-Isopropenyl-6-oxoheptanoyl-CoA. EC 6.2.1.-; dG'0 0.7 +/- 0.4 kcal/mol (eQuilibrator)
7. limonene,NAD(P)H:oxygen oxidoreductase (rxn37412): NADPH + O2 + H+ + (+)-Limonene => H2O + NADP + (+)-(1S,4R)-limonene-1,2- epoxide. EC 1.14.13.107
8. limonene,NAD(P)H:oxygen oxidoreductase (rxn37413): NADH + O2 + H+ + (+)-Limonene => H2O + NAD + (+)-(1S,4R)-limonene-1,2- epoxide. EC 1.14.13.107
9. limonene,NAD(P)H:oxygen oxidoreductase (rxn37414): NADPH + O2 + H+ + (+)-Limonene => H2O + NADP + (+)-(1R,4R)-limonene-1,2- epoxide. EC 1.14.13.107
10. limonene,NAD(P)H:oxygen oxidoreductase (rxn37415): NADH + O2 + H+ + (+)-Limonene => H2O + NAD + (+)-(1R,4R)-limonene-1,2- epoxide. EC 1.14.13.107
11. RXN-9410.c (rxn25552): 2,6-dichloroindophenol + Limonene-1,2-diol => (1S,4R)-1-Hydroxy-2-oxolimonene + Reduced 2,6-Dichlorophenolindophenol
12. (1S,2S,4R)-menth-8-ene-1,2-diol:NAD+ 2-oxidoreductase (rxn39709): NAD + Limonene-1,2-diol <=> NADH + H+ + (1S,4R)-1-Hydroxy-2-oxolimonene. EC 1.1.1.297; dG'0 2.2 +/- 0.4 kcal/mol (eQuilibrator)

Name of this MetaCyc pathway: limonene degradation I (D-limonene)
Classes: Limonene Degradation; Terpenoid Degradation; Secondary Metabolite Degradation; Degradation/Utilization/Assimilation